A drug

Properties
Formula: C31H52O9(R1)(R2). Na

Efficacy
Antibacterial, Antifungal, Antiprotozoal

The drug described above: Monensin sodium (USP)
KEGG drug D05069

Comment
Monensin A (R1= -CH(CH3)COOH, R2= -CH2CH3)
Monensin B (R1= -CH(CH3)COOH, R2= -CH3)
Monensin C (R1= -(CH2)3COOH, R2= -CH2CH3)
ionophore
Chemical structure group: DG01221

Cross-references
PubChem: 47206796
